MNXR196748: reaction in the MetaNetX namespace

Reaction: C-glucosyl-2-hydroxyflavanone = isovitexin + H2O
Mass and charge balanced.
Compounds:
- C-glucosyl-2-hydroxyflavanone (MNXM1364794; seedM:cpd23517), C21H21O11, charge -1, SMILES O=C(C=C([O-])C1=CC=C(O)C=C1)C1=C(O)C=C(O)C([C@@H]2O[C@H](CO)[C@@H](O)[C@H](O)[C@H]2O)=C1O
- isovitexin (MNXM732874; chebi:58447), C21H19O10, charge -1, SMILES O=C1C=C(C2=CC=C(O)C=C2)OC2=C1C(O)=C([C@@H]1O[C@H](CO)[C@@H](O)[C@H](O)[C@H]1O)C([O-])=C2
- H2O (WATER; mnx:WATER), H2O, charge 0, SMILES [H]O[H]

The same reaction in each source database:
- ModelSEED rxn41133: C-glucosyl-2-hydroxyflavanone = H2O + H+ + Isovitexin
